phospholipases

Organism: Homo sapiens
Source: HumanCyc (Pathway Commons 12) LIPASYN-PWY

Steps (the source gives no order):

Reaction 1: a phosphatidylcholine + H2O → phosphocholine + a 1,2-diacylglycerol + H+
Equation: H2O + a phosphatidylcholine → a 1,2-diacylglycerol + H+ + phosphocholine
Compartment: cytosol
EC 3.1.4.3
Where:
  a 1,2-diacylglycerol = 1,2-diacyl-sn-glycerol

Reaction 2: a phosphatidylcholine + H2O → a 1-lysophosphatidylcholine + a fatty acid + H+
Equation: H2O + a phosphatidylcholine → a fatty acid + a 1-lysophosphatidylcholine + H+
Compartment: cytosol
Catalysed by: Phospholipase A2, membrane associated (PLA2G2A) [membrane] | Calcium-dependent phospholipase A2 (PLA2G5) [extracellular region] (EC 3.1.1.32)
Where:
  a fatty acid = fatty acid
  a 1-lysophosphatidylcholine = 2-acyl-sn-glycero-3-phosphocholine(1+)

Reaction 3: a 1-phosphatidyl-1D-myo-inositol 4,5-bisphosphate + H2O → a 1,2-diacylglycerol + D-myo-inositol (1,4,5)-trisphosphate + H+
Equation: H2O + a 1-phosphatidyl-1D-myo-inositol 4,5-bisphosphate → a 1,2-diacylglycerol + H+ + D-myo-inositol (1,4,5)-trisphosphate
Compartment: cytosol
Catalysed by: phospholipase Cgamma2 (PLCG2); activated by Ca2+ | PLC-L3 (PLCH1) | 1-phosphatidylinositol-4,5-bisphosphate phosphodiesterase delta-3 (PLCD3) | phospholipase C epsilon1 (PLCE1) | phospholipase Cbeta2 (PLCB2); activated by Ca2+ | 1-phosphatidylinositol-4,5-bisphosphate phosphodiesterase beta-4 (PLCB4) | phospholipase Cdelta1 (PLCD1); activated by Ca2+ | 1-phosphatidylinositol 4,5-bisphosphate phosphodiesterase beta | PLC-II (PLCG1) | hPLCD4 | PLC-L4 (PLCH2) | 1-phosphatidylinositol-4,5-bisphosphate phosphodiesterase zeta-1 (PLCZ1) | PLC-I (PLCB1) | 1-phosphatidylinositol-4,5-bisphosphate phosphodiesterase beta-3 (PLCB3) [membrane] (EC 3.1.4.11)
Where:
  a 1-phosphatidyl-1D-myo-inositol 4,5-bisphosphate = 1-phosphatidyl-1D-myo-inositol 4,5-bisphosphate
References, PMID: 12181444, 12359094, 11022047, 1644792, 9588182

Reaction 4: a phosphatidylcholine + H2O → a 1,2-diacyl-sn-glycerol-3-phosphate + choline + H+
Equation: H2O + a phosphatidylcholine → a 1,2-diacyl-sn-glycerol-3-phosphate + H+ + choline
Compartment: cytosol
Catalysed by: Hu-K4 (PLD3) | hPLD2 [plasma membrane] | hPLD1 [Golgi apparatus] | PLD 4 (PLD4) | PLD 6 (PLD6) (EC 3.1.4.4)
Where:
  a 1,2-diacyl-sn-glycerol-3-phosphate = phosphatidic acid

Reaction 5: a phosphatidylcholine + H2O → a 2-lysophosphatidylcholine + a fatty acid + H+
Equation: H2O + a phosphatidylcholine → a fatty acid + a 2-lysophosphatidylcholine + H+
Compartment: cytosol
Catalysed by: Group 3 secretory phospholipase A2 (PLA2G3) [extracellular region] | AdPLA (PLAAT3) | Cytosolic phospholipase A2 delta (PLA2G4D) | phospholipase A2 | Phospholipase A2 (PLA2G1B) | Group IIE secretory phospholipase A2 (PLA2G2E) [extracellular region] | cPLA2 (PLA2G4A) | Phospholipase A2, membrane associated (PLA2G2A) [membrane] | hPLB (PLB1) | Oc90 | Cytosolic phospholipase A2 epsilon (PLA2G4E) | Group IID secretory phospholipase A2 (PLA2G2D) [extracellular region] | Group XIIA secretory phospholipase A2 (PLA2G12A) | Cytosolic phospholipase A2 zeta (PLA2G4F) | Cytosolic phospholipase A2 gamma (PLA2G4C) [membrane] | phospholipase A2, group IVB (PLA2G4B) | intracellular membrane-associated calcium-independent phospholipase A2 gamma (BAA94997) | Calcium-independent phospholipase A2-gamma (PNPLA8) | iPLA2 (PLA2G6) [cytoplasm] | Group 10 secretory phospholipase A2 (PLA2G10) [extracellular region] | Group IIF secretory phospholipase A2 (PLA2G2F) | Calcium-dependent phospholipase A2 (PLA2G5) [extracellular region] (EC 3.1.1.4)
Where:
  a 2-lysophosphatidylcholine = 1-O-acyl-sn-glycero-3-phosphocholine(1+)

Participating genes (41): 1-phosphatidylinositol 4,5-bisphosphate phosphodiesterase beta, BAA94997, OC90, PLA2G10, PLA2G12A, PLA2G1B, PLA2G2A, PLA2G2D, PLA2G2E, PLA2G2F, PLA2G3, PLA2G4A, PLA2G4B, PLA2G4C, PLA2G4D, PLA2G4E, PLA2G4F, PLA2G5, PLA2G6, PLAAT3, PLB1, PLCB1, PLCB2, PLCB3, PLCB4, PLCD1, PLCD3, PLCD4, PLCE1, PLCG1, PLCG2, PLCH1, PLCH2, PLCZ1, PLD1, PLD2, PLD3, PLD4, PLD6, PNPLA8, phospholipase A2